Text mining of the figure suggests these Homo sapiens genes: IL1B, SMAD5, SMAD1, TAB1, SMAD2, SMAD3, SMAD4, ATF2, RUNX2, ALPL, COL10A1, MMP13

Caption: Tumor necrosis factor beta (TNFα), interleukin 1 beta (IL-1β), bone morphogenetic protein (BMP), and transforming growth factor beta (TGF-β) are stiffness-dependent signaling pathways. Binding of TNFα to its receptor leads to activation of the mitogen-activated protein kinase (MAPK) pathway. MAP3K and MAP2K are activated and three groups of MAP kinases are involved: ERK, JNK, and p38 MAP kinase. Activation of p38 further activates transcription factor activation transcription factor 2 (ATF2), which enhances transcription of osteogenic genes such as RUNX2, liver/bone/kidney alkaline phosphatase (ALPL) and hypertrophic collagen Col10A1. Phosphorylation of ERK and JNK leads to activation of cAMP response element-binding protein (CREB) and also the activation of RUNX2, ALPL, Col10A1, and additionally matrix metalloproteinase 13 (MMP-13). The binding of IL-1β activates interleukin-1 receptor associated kinase (IRAK) and leads to similar downstream effectors in chondrocytes (CHs). BMP signaling occurs via the SMA- and MAD-related protein (SMAD)-dependent pathway. Signaling is initiated by binding to type I or type II serine/threonine kinase receptors and forming a heterotetrameric complex. The type I receptor is transphosphorylated by constitutively active type II receptor and activin receptor-like kinase 1 (ALK1), which activates R-SMAD1/5/8. Phosphorylated R-SMAD1/5/8 then binds to its co-receptor SMAD4 and translocates into the nucleus, where it initiates transcription of BMP-specific genes (e.g., RUNX2). TGF-β is initiated by ligand binding to receptor types I and II with ALK5. SMAD2/3 gets activated and also binds to co-activator SMAD4. The translocation into the nucleus activates transcription of chondrogenic genes like collagen type II and aggrecan (ACAN). Ligand binding also activates mitogen-activated protein kinase kinase kinase 7 (MAP3K7, also known as TAK1) and TGF-β activated kinase 1 (MAP3K7) binding protein 1 (TAB1), leading to further activation of MKK3 and phosphorylation of p38. Phosphorylated p38 leads to transcription of RUNX2 and MMP-13.
Paper: Mechanotransduction and Stiffness-Sensing: Mechanisms and Opportunities to Control Multiple Molecular Aspects of Cell Phenotype as a Design Cornerstone of Cell-Instructive Biomaterials for Articular Cartilage Repair. Mischa Selig, et al. Int J Mol Sci. 2020 Aug;21(15):5399. PMC7432012, Figure 3
Pathway figure: Tumor necrosis factor beta (TNFA), interleukin 1 beta (IL-1B), bone morphogenetic protein (BMP), and transforming growth factor beta (TGFB) are stiffness-dependent signaling pathways
